Organism: Homo sapiens

Regulation collected from pathway and interaction resources:
- NTN1 (Netrin-1) acts on [this gene product] [CellChatDB, CellPhoneDB, CellTalkDB, Cellinker, Fantom5, Ramilowski2015, STRING, connectomeDB2020, iTALK; PMID 22685302, 9126742, 28710382]
- FLRT1 (Leucine-rich repeat transmembrane protein FLRT1) acts on [this gene product] [CellChatDB, Cellinker; PMID 27091502, 32589946]
- FLRT2 (Leucine-rich repeat transmembrane protein FLRT2) acts on [this gene product] [CellChatDB, Cellinker; PMID 27091502, 32589946]
- FLRT3 (Leucine-rich repeat transmembrane protein FLRT3) acts on [this gene product] [CellChatDB, Cellinker; PMID 27091502, 32589946]
- NTN4 (Netrin-4) activates [this gene product] [CellTalkDB, Fantom5, HPMR, Ramilowski2015, SIGNOR, Wang, connectomeDB2020, iTALK; PMID 17174565, 12598531]
- CDHR2 (Cadherin-related family member 2) acts on [this gene product] [Cellinker; PMID 32589946]
- DAPK1 (Death-associated protein kinase 1) acts on [this gene product] [HPRD, PhosphoPoint; PMID 15729359]
- FGFR4 (Fibroblast growth factor receptor 4) acts on [this gene product] [Cellinker, Wojtowicz2020; PMID 32822567]
- KIAA0319L (Dyslexia-associated protein KIAA0319-like protein) acts on [this gene product] [Cellinker; PMID 32589946]
- LRRC4C (Leucine-rich repeat-containing protein 4C) acts on [this gene product] [Cellinker; PMID 32589946]
- LRRN1 (Leucine-rich repeat neuronal protein 1) acts on [this gene product] [Cellinker, Wojtowicz2020; PMID 32822567]
- LRRTM2 (Leucine-rich repeat transmembrane neuronal protein 2) acts on [this gene product] [Cellinker, Wojtowicz2020; PMID 32822567]
- MPIG6B (Megakaryocyte and platelet inhibitory receptor G6b) acts on [this gene product] [Cellinker, Wojtowicz2020; PMID 32822567]
- PRKCA (Protein kinase C alpha type) inhibits [this gene product] [SIGNOR; PMID 16554470]
- Phosphorylation at Ser352 by PRKCA [SIGNOR; PMID 16554470]
- Phosphorylation at Ser532 by PRKCA [SIGNOR; PMID 16554470]
- Binding partners, no direction known: MAGED1 [HPMR, HPRD, Lit-BM-17; PMID 12598531]

Intercellular roles and location: adhesion, cell adhesion, cell surface, cell surface ligand, extracellular, intracellular, plasma membrane, plasma membrane transmembrane, receptor, transmembrane, transmembrane predicted
SIGNOR pathways: Axon guidance

Target: UNC5A
Identifier: Q6ZN44
Protein name: Netrin receptor UNC5A